L-threonine degradation via propanoate pathway in Staphylococcus aureus (strain NCTC 8325 / PS 47)

Class: Amino-acid degradation

Sub-pathway: propanoate from L-threonine
Step 1 of 4: L-threonine dehydratase catabolic TdcB, gene tdcB (SAOUHSC_01451), UniProt Q2FYJ3, EC 4.3.1.19
  L-threonine = 2-oxobutanoate + NH4(+) [RHEA:22108]
  Cofactors: pyridoxal 5'-phosphate
  Regulation: Each protein molecule can bind up to four molecules of AMP, which act as an allosteric activator to the enzyme.
  Function: Catalyzes the anaerobic formation of alpha-ketobutyrate and ammonia from threonine in a two-step reaction. The first step involved a dehydration of threonine and a production of enamine intermediates (aminocrotonate), which tautomerizes to its imine form (iminobutyrate). Both intermediates are unstable and short-lived. The second step is the nonenzymatic hydrolysis of the enamine/imine intermediates to form 2-ketobutyrate and free ammonia. In the low water environment of the cell, the second step is accelerated by RidA (By similarity).
